One-carbon metabolism
Organism: Danio rerio. WikiPathways WP1355.
This pathway was inferred from Homo sapiens pathway WP241(r21183)] with a 94% conversion rate.
Classified as: classic metabolic pathway

This one-carbon metabolism pathway is centered around folate. Folate has two key carbon-carbon double bonds. Saturating one of them yields dihydrofolate (DHF) and adding an additional molecule of hydrogen across the second yields tetrahydrofolate (THF). Folates serve as donors of single carbons in any one of three oxidation states: 5-methyl-THF (CH3THF; reduced), 5,10 methylene-THF (CH2THF; intermediate) and 10-formyl-THF (CHOTHF; oxidized). The single carbon donor CH3THF is used to convert homocysteine into methionine which can then be used to methylate DNA, the donor CH2THF is used (along with a molecule of hydrogen at the site of one of the double bonds) to convert dUMP (deoxyuridylate) into dTMP (thymidylate) and the donor CHOTHF is used to set up ring closure reactions in de novo purine synthesis. CH3THF is the primary methyl-group donor for processes such as DNA methylation reactions. Purines are used both in RNA synthesis and in DNA synthesis and dTMP is synthesized srtictly for DNA synthesis, be it for DNA repair or DNA replication.
The folate pathway is central to any study related to DNA methylation, dTMP synthesis or purine synthesis.

Differential methylation (e.g. hypermethylation of tumor suppressors) as well as disturbances in nucleotide synthesis and repair, are associated with several forms of cancer. There are also indications that hypermethylation is involved in the progression of adenomas to cancer.

Steps of the pathway:
- Polyglutamate leads to Monoglutamate (with FOLH1; inhibited by Alcohol)
- Monoglutamate leads to Dihydrofolate (with dhfr)
- Monoglutamate leads to Tetrahydrofolate (with dhfr)
- Dihydrofolate leads to Tetrahydrofolate (with dhfr)
- Tetrahydrofolate leads to 5,10-Methylene Tetrahydrofolate (with (amt, shmt1, shmt2))
- Tetrahydrofolate leads to 5-Formimino Tetrahydrafolate (with zgc:63647 (ftcd))
- Tetrahydrofolate leads to 10-Formyl Tetrahydrofolate (with (zgc:152651 (mtfmt), si:dkey-25e12.6 (mthfd1l), ALDH1L1, mthfd1 (mthfd1b), atic, gart))
- Tetrahydrofolate leads to 5-Formyl Tetrahydrafolate (with zgc:63647 (ftcd))
- 5,10-Methylene Tetrahydrofolate leads to Dihydrofolate (with tyms)
- 5,10-Methylene Tetrahydrofolate leads to 5-Methyl Tetrahydrofolate (with si:dkeyp-100a1.4 (mthfr))
- 5-Methyl Tetrahydrofolate leads to Tetrahydrofolate (with (mtr, LOC560667 (mtrr)))
- 5-Formimino Tetrahydrafolate leads to 5,10-Methenyl Tetrahydrofolate (with zgc:63647 (ftcd))
- 5,10-Methenyl Tetrahydrofolate leads to Tetrahydrofolate (with gart)
- 5,10-Methenyl Tetrahydrofolate leads to 5,10-Methylene Tetrahydrofolate (with mthfd1 (mthfd1b))
- 5,10-Methenyl Tetrahydrofolate leads to 5-Formyl Tetrahydrafolate (with amt)
- 5-Formyl Tetrahydrafolate leads to 5,10-Methenyl Tetrahydrofolate (with LOC100003075)
- 10-Formyl Tetrahydrofolate leads to 5,10-Methenyl Tetrahydrofolate (with (mthfd2, mthfd1 (mthfd1b), si:dkey-25e12.6 (mthfd1l)))
- Glycine leads to Serine
- Cobalamin leads to Methyl-cobalamin (with si:ch211-102c2.6 (tcn2))
- Deoxyuridine monophosphate leads to Deoxythymidine monophosphate (with tyms)
- Deoxythymidine monophosphate leads to Thymidylate Synthesis and DNA repair (dashed line)
- DNA leads to DNA 5-methylcytosine (with (dnmt1, dnmt4 (dnmt3bb.1), dnmt6 (dnmt3ab)))
- Betaine leads to Homocysteine (with bhmt)
- Homocysteine leads to Methionine (with (mtr, LOC560667 (mtrr)))
- Methionine leads to S-Adenosylmethionine (with (mat1a, zgc:110308 (mat2b)))
- S-Adenosylmethionine leads to S-adenosylhomocysteine (with (dnmt1, dnmt4 (dnmt3bb.1), dnmt6 (dnmt3ab)))
- S-adenosylhomocysteine leads to Homocysteine (with (ahcyl2 (ahcyl2b), ahcy))

Gene products (26): mat1a, bhmt, LOC100003075, dhfr, mthfd2, mthfd1b, mthfd1l, mtfmt, dnmt1, mtr, mthfr, ftcd, dnmt3bb.1, ahcyl2b, aldh1l1, amt, mtrr, mat2b, shmt1, tyms, gart, shmt2, dnmt3ab, atic, ahcy, tcn2

Small molecules: Tetrahydrofolate (CAS 135-16-0), 5-Methyl Tetrahydrofolate (CAS 134-35-0), Betaine (CAS 107-43-7), 10-Formyl Tetrahydrofolate (CAS 2800-34-2), 5,10-Methenyl Tetrahydrofolate (CAS 7444-29-3), Monoglutamate (CAS 59-30-3), Dihydrofolate (CAS 4033-27-6), 5,10-Methylene Tetrahydrofolate (CHEBI:12071), Methionine (CAS 63-68-3), S-adenosylhomocysteine (CAS 979-92-0), S-Adenosylmethionine (CAS 29908-03-0), Homocysteine (CAS 6027-13-0), Polyglutamate (CAS 25513-46-6)

Diagram labels: vitamin B6; vitamin B2
Notes on components:
- mat1a: KEGG Database Methionine metabolism - Homo sapiens (human)
- LOC100003075: KEGG database: One carbon pool by folate - Homo sapiens (human)
- dhfr: KEGG database: One carbon pool by folate - Homo sapiens (human)
- mthfd2: KEGG database: One carbon pool by folate - Homo sapiens (human)
- si:dkey-25e12.6 (mthfd1l): KEGG database: One carbon pool by folate - Homo sapiens (human)
- zgc:152651 (mtfmt): KEGG database: One carbon pool by folate - Homo sapiens (human)
- zgc:63647 (ftcd): KEGG database: One carbon pool by folate - Homo sapiens (human)
- dnmt4 (dnmt3bb.1): KEGG database: Methionine metabolism - Homo sapiens (human)
- ahcyl2 (ahcyl2b): KEGG Database Methionine metabolism - Homo sapiens (human)
- amt: KEGG database: One carbon pool by folate - Homo sapiens (human)
- zgc:110308 (mat2b): KEGG Database Methionine metabolism - Homo sapiens (human)
- tyms: KEGG database: One carbon pool by folate - Homo sapiens (human)
- shmt2: KEGG database: One carbon pool by folate - Homo sapiens (human)
- dnmt6 (dnmt3ab): KEGG Database Methionine metabolism - Homo sapiens (human)
- ahcy: KEGG Database Methionine metabolism - Homo sapiens (human)
Literature for components:
- bhmt: PMID 17389618
- Tetrahydrofolate: PMID 17389618
- 5-Methyl Tetrahydrofolate: PMID 17389618
- mthfd1 (mthfd1b): PMID 17389618
- FOLH1: PMID 17389618
- Betaine: PMID 17389618
- dnmt1: PMID 17389618
- 10-Formyl Tetrahydrofolate: PMID 17389618
- mtr: PMID 17389618
- 5,10-Methenyl Tetrahydrofolate: PMID 17389618
- si:dkeyp-100a1.4 (mthfr): PMID 17389618
- ALDH1L1: PMID 17389618
- LOC560667 (mtrr): PMID 17389618
- Monoglutamate: PMID 17389618
- Dihydrofolate: PMID 17389618
- 5,10-Methylene Tetrahydrofolate: PMID 17389618
- Methionine: PMID 17389618
- shmt1: PMID 17389618
- S-adenosylhomocysteine: PMID 17389618
- S-Adenosylmethionine: PMID 17389618
- gart: PMID 17389618
- atic: PMID 17389618
- Homocysteine: PMID 17389618
- si:ch211-102c2.6 (tcn2): PMID 17389618
- Polyglutamate: PMID 17389618
References:
- Hazra A et al. (2007) Twenty-four non-synonymous polymorphisms in the one-carbon metabolic pathway and riskof colorectal adenoma in the Nurses' Health Study. Carcinogenesis. PMID 17389618